# Uncharacterized oxidoreductase YgjR (ygjR, b3087, UniProt P42599)

Organism: Escherichia coli K-12 MG1655
EC: 1.-.-.-
General function: oxidoreductase activity

## Gene Ontology
Function: integral component of membrane; oxidoreductase activity